Reaction: echinenone (MNXM3591) + a reduced two electron carrier (MNXM36) + O2 (MNXM735438) = 3-Hydroxyechinenone (MNXM734801) + Acceptor (MNXM8975) + H2O (WATER)
Not balanced or not checked.
Compounds:
- echinenone (MNXM3591; chebi:4746), C40H54O, charge 0, SMILES CC1=C(/C=C/C(C)=C/C=C/C(C)=C/C=C/C=C(C)/C=C/C=C(C)/C=C/C2=C(C)C(=O)CCC2(C)C)C(C)(C)CCC1
- a reduced two electron carrier (MNXM36; metacycM:Donor-H2), H4*, charge 0, SMILES [H][*]([H])([H])[H]
- O2 (MNXM735438; chebi:15379), O2, charge 0, SMILES O=O
- 3-Hydroxyechinenone (MNXM734801; chebi:80215), C40H54O2, charge 0, SMILES CC1=C(/C=C/C(C)=C/C=C/C(C)=C/C=C/C=C(C)/C=C/C=C(C)/C=C/C2=C(C)C(=O)[C@@H](O)CC2(C)C)C(C)(C)CCC1
- Acceptor (MNXM8975; keggC:C00028)
- H2O (WATER; mnx:WATER), H2O, charge 0, SMILES [H]O[H]

The same reaction in each source database:
- MetaCyc: echinenone + dioxygen + a reduced two electron carrier => 3-hydroxyechinenone + H2O + an oxidized electron carrier
- ModelSEED: O2 + Echinenone + Donor-H2 = H2O + Acceptor + 3-hydroxy-4-keto-beta,beta-carotene

Names: RXN-8214.c; RXN-8214.d; beta-carotene 3-hydroxylase
EC numbers: 1.14.15.24 (beta-carotene 3-hydroxylase); 1.14.99.-
Source identifiers: MetaCyc RXN-8214, ModelSEED rxn24697, ModelSEED rxn28397
MetaNetX MNXR144065
